Reaction: Reduced acceptor + (2E)-2-methylbut-2-enoyl-CoA = (2S)-2-methylbutanoyl-CoA + Acceptor
Not balanced or not checked.
Compounds:
- Reduced acceptor (MNXM1102419; keggC:C00030)
- (2E)-2-methylbut-2-enoyl-CoA (MNXM1364002; chebi:57337), C26H38N7O17P3S, charge -4, SMILES C/C=C(\C)C(=O)SCCNC(=O)CCNC(=O)[C@H](O)C(C)(C)COP(=O)([O-])OP(=O)([O-])OC[C@H]1O[C@@H](N2C=NC3=C2N=CN=C3N)[C@H](O)[C@@H]1OP(=O)([O-])[O-]
- (2S)-2-methylbutanoyl-CoA (MNXM1364163; chebi:88166), C26H40N7O17P3S, charge -4, SMILES CC[C@H](C)C(=O)SCCNC(=O)CCNC(=O)[C@H](O)C(C)(C)COP(=O)([O-])OP(=O)([O-])OC[C@H]1O[C@@H](N2C=NC3=C2N=CN=C3N)[C@H](O)[C@@H]1OP(=O)([O-])[O-]
- Acceptor (MNXM8975; keggC:C00028)

The same reaction in each source database:
- KEGG: (S)-2-Methylbutanoyl-CoA + Acceptor <=> 2-Methylbut-2-enoyl-CoA + Reduced acceptor

Names: (S)-2-methylbutanoyl-CoA:acceptor 2,3-oxidoreductase; short-chain acyl-CoA dehydrogenase; short-chain 2-methylacyl-CoA dehydrogenase; medium-chain acyl-CoA dehydrogenase
EC numbers: 1.3.8.1 (short-chain acyl-CoA dehydrogenase); 1.3.8.5 (short-chain 2-methylacyl-CoA dehydrogenase); 1.3.8.7 (medium-chain acyl-CoA dehydrogenase)
Source identifiers: KEGG R03172
MetaNetX MNXR108000
